Relations of Homo sapiens CT62 in Comparative Toxicogenomics Database, through Pathway Commons

CT62 is affected by benzo[a]pyrene [PMID 27901495]; bisphenol A [PMID 31601247]; cisplatin [PMID 27392435]; valproic acid [PMID 29154799].